RHEA:74667: (6S)-6-amino-3,3-dimethyl-2-oxoheptanedioate = (2S)-5,5-dimethyl-2,3,4,5-tetrahydropyridine-2,6-dicarboxylate + H2O + H(+)

Left side:
- (6S)-6-amino-3,3-dimethyl-2-oxoheptanedioate [(6S)-6-ammonio-3,3-dimethyl-2-oxoheptanedioate]: CHEBI:193109; formula C9H14NO5, charge -1; SMILES CC(C)(CC[C@H]([NH3+])C(=O)[O-])C(=O)C(=O)[O-]
Right side:
- (2S)-5,5-dimethyl-2,3,4,5-tetrahydropyridine-2,6-dicarboxylate [(6S)-3,3-dimethyl-5,6-dihydro-4H-pyridine-2,6-dicarboxylate]: CHEBI:194020; formula C9H11NO4, charge -2; SMILES CC1(C)CC[C@@H](C(=O)[O-])N=C1C(=O)[O-]
- H2O [water]: CHEBI:15377; formula H2O, charge 0; SMILES O
- H(+) [hydron]: CHEBI:15378; formula H, charge 1; SMILES [H+]
Reaction SMILES (left to right): CC(C)(CC[C@H]([NH3+])C(=O)[O-])C(=O)C(=O)[O-]>>CC1(C)CC[C@@H](C(=O)[O-])N=C1C(=O)[O-].[H]O[H].[H+]
Status: approved, chemically balanced.
Comment: This reaction can occur spontaneously

Literature: PMID:31885262
